Pathway figure: Gene–gene interaction (GGI) and protein–protein interaction (PPI) predicted networks of DEGs enriched in the extracellular exosome post heat stress
Paper: Heat Stress Impairs the Physiological Responses and Regulates Genes Coding for Extracellular Exosomal Proteins in Rat. Jinhuan Dou, et al. Genes (Basel). 2020 Mar;11(3):306. PMC7140893, F6
Candidate Homo sapiens genes, from OCR of the figure and alias matching: SERP1, S100A6, VIM, ICAM2, S100A4, FN1, PTGES3, TGFBI, LGALS3, THY1, DOCK2, HSPA9, CD14, DOCK10, SIRPA, CNDP2, GNA13, POSTN, GNG10, SPP1, APOA1, KNG1, APOA2, FGA, A1BG, AHSG, ALB, FGB, AMBP, HSPB1, APOH, CD55, TUBB3, IGFALS, ITIH4, TUBA4A, HSP90AB1, HSP90AA1, DNAJB1, LAT, HSPH1, DNAJA1

Caption: Gene–gene interaction (GGI) and protein–protein interaction (PPI) predicted networks of DEGs enriched in the extracellular exosome post heat stress. (A) The GGI network analysis was performed based on the BPs of all 36 genes in blood produced by GeneMANIA; (B) The PPI network analysis of 23 genes in blood produced by STRING.11 (confidence 0.4). The proteins of the remaining 13 genes were disconnected; (C) The GGI network performed based on the BPs of all 69 genes in the adrenal glands produced by GeneMANIA; (D) The PPI network of 29 genes in the adrenal glands produced by STRING.11 (confidence 0.9). The proteins of the remaining 40 genes were disconnected. The GGI network was sorted by degree. A total of 314 genes in the adrenal glands were enriched in the extracellular exosome term, of which 69 genes with log2 (fold-change) >2 were subjected to PPI network analysis. In (A) and (C), the dark green nodes represent the query genes and the orange nodes represent the gene’s function has been validated. Different colored lines represent four types of evidence used in predicting associations: red, co-expression; blue, co-localization; green, physical interactions; grey, pathway; and yellow, shared protein domains. In (B) and (D), each node represents one protein. All the annotated proteins are shown as white nodes and colored nodes represent the proteins involved in stress-related BPs: red, response to a stimulus; blue, response to stress; and green, response to heat (B) or response to temperature stress (D). Different colored lines represent four types of evidence used in predicting associations: yellow, text mining evidence; purple, experimental evidence; light blue, database evidence; and black line, co-expression evidence.
